BioModels MODEL1112100000: Jönsson2005_WUSCHELexpression_ShootApicalMeristem (part 22 of 29)

Publication: PMID 15961462

This is a Systems Biology Markup Language (SBML) file, generated by MathSBML 2.5.13 (4 May 2006) 13-May-2006 20:05:11.205513. SBML is a form of XML, and most XML files will not display properly in an internet browser. To view the contents of an XML file use the "Page Source" or equivalent button on you browser.

2972. Diffusion of A from Cell 80 to Cell 110: Brusselator Variable A in Cell 80 [Cell 80] => Brusselator Variable A in Cell 110 [Cell 110]
   rate = (A_80 + (-1) * A_110) * Da
2973. Diffusion of A from Cell 81 to Cell 85: Brusselator Variable A in Cell 81 [Cell 81] => Brusselator Variable A in Cell 85 [Cell 85]
   rate = (A_81 + (-1) * A_85) * Da
2974. Diffusion of A from Cell 81 to Cell 95: Brusselator Variable A in Cell 81 [Cell 81] => Brusselator Variable A in Cell 95 [Cell 95]
   rate = (A_81 + (-1) * A_95) * Da
2975. Diffusion of A from Cell 82 to Cell 89: Brusselator Variable A in Cell 82 [Cell 82] => Brusselator Variable A in Cell 89 [Cell 89]
   rate = (A_82 + (-1) * A_89) * Da
2976. Diffusion of A from Cell 82 to Cell 113: Brusselator Variable A in Cell 82 [Cell 82] => Brusselator Variable A in Cell 113 [Cell 113]
   rate = (A_82 + (-1) * A_113) * Da
2977. Diffusion of A from Cell 83 to Cell 87: Brusselator Variable A in Cell 83 [Cell 83] => Brusselator Variable A in Cell 87 [Cell 87]
   rate = (A_83 + (-1) * A_87) * Da
2978. Diffusion of A from Cell 83 to Cell 96: Brusselator Variable A in Cell 83 [Cell 83] => Brusselator Variable A in Cell 96 [Cell 96]
   rate = (A_83 + (-1) * A_96) * Da
2979. Diffusion of A from Cell 83 to Cell 100: Brusselator Variable A in Cell 83 [Cell 83] => Brusselator Variable A in Cell 100 [Cell 100]
   rate = (A_83 + (-1) * A_100) * Da
2980. Diffusion of A from Cell 83 to Cell 123: Brusselator Variable A in Cell 83 [Cell 83] => Brusselator Variable A in Cell 123 [Cell 123]
   rate = (A_83 + (-1) * A_123) * Da
2981. Diffusion of A from Cell 84 to Cell 101: Brusselator Variable A in Cell 84 [Cell 84] => Brusselator Variable A in Cell 101 [Cell 101]
   rate = (A_84 + (-1) * A_101) * Da
2982. Diffusion of A from Cell 84 to Cell 102: Brusselator Variable A in Cell 84 [Cell 84] => Brusselator Variable A in Cell 102 [Cell 102]
   rate = (A_84 + (-1) * A_102) * Da
2983. Diffusion of A from Cell 84 to Cell 109: Brusselator Variable A in Cell 84 [Cell 84] => Brusselator Variable A in Cell 109 [Cell 109]
   rate = (A_84 + (-1) * A_109) * Da
2984. Diffusion of A from Cell 85 to Cell 88: Brusselator Variable A in Cell 85 [Cell 85] => Brusselator Variable A in Cell 88 [Cell 88]
   rate = (A_85 + (-1) * A_88) * Da
2985. Diffusion of A from Cell 85 to Cell 95: Brusselator Variable A in Cell 85 [Cell 85] => Brusselator Variable A in Cell 95 [Cell 95]
   rate = (A_85 + (-1) * A_95) * Da
2986. Diffusion of A from Cell 86 to Cell 91: Brusselator Variable A in Cell 86 [Cell 86] => Brusselator Variable A in Cell 91 [Cell 91]
   rate = (A_86 + (-1) * A_91) * Da
2987. Diffusion of A from Cell 86 to Cell 98: Brusselator Variable A in Cell 86 [Cell 86] => Brusselator Variable A in Cell 98 [Cell 98]
   rate = (A_86 + (-1) * A_98) * Da
2988. Diffusion of A from Cell 86 to Cell 106: Brusselator Variable A in Cell 86 [Cell 86] => Brusselator Variable A in Cell 106 [Cell 106]
   rate = (A_86 + (-1) * A_106) * Da
2989. Diffusion of A from Cell 87 to Cell 100: Brusselator Variable A in Cell 87 [Cell 87] => Brusselator Variable A in Cell 100 [Cell 100]
   rate = (A_87 + (-1) * A_100) * Da
2990. Diffusion of A from Cell 88 to Cell 95: Brusselator Variable A in Cell 88 [Cell 88] => Brusselator Variable A in Cell 95 [Cell 95]
   rate = (A_88 + (-1) * A_95) * Da
2991. Diffusion of A from Cell 88 to Cell 110: Brusselator Variable A in Cell 88 [Cell 88] => Brusselator Variable A in Cell 110 [Cell 110]
   rate = (A_88 + (-1) * A_110) * Da
2992. Diffusion of A from Cell 88 to Cell 112: Brusselator Variable A in Cell 88 [Cell 88] => Brusselator Variable A in Cell 112 [Cell 112]
   rate = (A_88 + (-1) * A_112) * Da
2993. Diffusion of A from Cell 88 to Cell 120: Brusselator Variable A in Cell 88 [Cell 88] => Brusselator Variable A in Cell 120 [Cell 120]
   rate = (A_88 + (-1) * A_120) * Da
2994. Diffusion of A from Cell 89 to Cell 96: Brusselator Variable A in Cell 89 [Cell 89] => Brusselator Variable A in Cell 96 [Cell 96]
   rate = (A_89 + (-1) * A_96) * Da
2995. Diffusion of A from Cell 89 to Cell 113: Brusselator Variable A in Cell 89 [Cell 89] => Brusselator Variable A in Cell 113 [Cell 113]
   rate = (A_89 + (-1) * A_113) * Da
2996. Diffusion of A from Cell 90 to Cell 93: Brusselator Variable A in Cell 90 [Cell 90] => Brusselator Variable A in Cell 93 [Cell 93]
   rate = (A_90 + (-1) * A_93) * Da
2997. Diffusion of A from Cell 90 to Cell 105: Brusselator Variable A in Cell 90 [Cell 90] => Brusselator Variable A in Cell 105 [Cell 105]
   rate = (A_90 + (-1) * A_105) * Da
2998. Diffusion of A from Cell 90 to Cell 108: Brusselator Variable A in Cell 90 [Cell 90] => Brusselator Variable A in Cell 108 [Cell 108]
   rate = (A_90 + (-1) * A_108) * Da
2999. Diffusion of A from Cell 90 to Cell 116: Brusselator Variable A in Cell 90 [Cell 90] => Brusselator Variable A in Cell 116 [Cell 116]
   rate = (A_90 + (-1) * A_116) * Da
3000. Diffusion of A from Cell 91 to Cell 99: Brusselator Variable A in Cell 91 [Cell 91] => Brusselator Variable A in Cell 99 [Cell 99]
   rate = (A_91 + (-1) * A_99) * Da
3001. Diffusion of A from Cell 91 to Cell 106: Brusselator Variable A in Cell 91 [Cell 91] => Brusselator Variable A in Cell 106 [Cell 106]
   rate = (A_91 + (-1) * A_106) * Da
3002. Diffusion of A from Cell 91 to Cell 118: Brusselator Variable A in Cell 91 [Cell 91] => Brusselator Variable A in Cell 118 [Cell 118]
   rate = (A_91 + (-1) * A_118) * Da
3003. Diffusion of A from Cell 92 to Cell 95: Brusselator Variable A in Cell 92 [Cell 92] => Brusselator Variable A in Cell 95 [Cell 95]
   rate = (A_92 + (-1) * A_95) * Da
3004. Diffusion of A from Cell 92 to Cell 103: Brusselator Variable A in Cell 92 [Cell 92] => Brusselator Variable A in Cell 103 [Cell 103]
   rate = (A_92 + (-1) * A_103) * Da
3005. Diffusion of A from Cell 92 to Cell 111: Brusselator Variable A in Cell 92 [Cell 92] => Brusselator Variable A in Cell 111 [Cell 111]
   rate = (A_92 + (-1) * A_111) * Da
3006. Diffusion of A from Cell 93 to Cell 97: Brusselator Variable A in Cell 93 [Cell 93] => Brusselator Variable A in Cell 97 [Cell 97]
   rate = (A_93 + (-1) * A_97) * Da
3007. Diffusion of A from Cell 93 to Cell 104: Brusselator Variable A in Cell 93 [Cell 93] => Brusselator Variable A in Cell 104 [Cell 104]
   rate = (A_93 + (-1) * A_104) * Da
3008. Diffusion of A from Cell 93 to Cell 105: Brusselator Variable A in Cell 93 [Cell 93] => Brusselator Variable A in Cell 105 [Cell 105]
   rate = (A_93 + (-1) * A_105) * Da
3009. Diffusion of A from Cell 93 to Cell 115: Brusselator Variable A in Cell 93 [Cell 93] => Brusselator Variable A in Cell 115 [Cell 115]
   rate = (A_93 + (-1) * A_115) * Da
3010. Diffusion of A from Cell 94 to Cell 98: Brusselator Variable A in Cell 94 [Cell 94] => Brusselator Variable A in Cell 98 [Cell 98]
   rate = (A_94 + (-1) * A_98) * Da
3011. Diffusion of A from Cell 94 to Cell 108: Brusselator Variable A in Cell 94 [Cell 94] => Brusselator Variable A in Cell 108 [Cell 108]
   rate = (A_94 + (-1) * A_108) * Da
3012. Diffusion of A from Cell 94 to Cell 117: Brusselator Variable A in Cell 94 [Cell 94] => Brusselator Variable A in Cell 117 [Cell 117]
   rate = (A_94 + (-1) * A_117) * Da
3013. Diffusion of A from Cell 95 to Cell 111: Brusselator Variable A in Cell 95 [Cell 95] => Brusselator Variable A in Cell 111 [Cell 111]
   rate = (A_95 + (-1) * A_111) * Da
3014. Diffusion of A from Cell 95 to Cell 120: Brusselator Variable A in Cell 95 [Cell 95] => Brusselator Variable A in Cell 120 [Cell 120]
   rate = (A_95 + (-1) * A_120) * Da
3015. Diffusion of A from Cell 95 to Cell 121: Brusselator Variable A in Cell 95 [Cell 95] => Brusselator Variable A in Cell 121 [Cell 121]
   rate = (A_95 + (-1) * A_121) * Da
3016. Diffusion of A from Cell 96 to Cell 113: Brusselator Variable A in Cell 96 [Cell 96] => Brusselator Variable A in Cell 113 [Cell 113]
   rate = (A_96 + (-1) * A_113) * Da
3017. Diffusion of A from Cell 96 to Cell 123: Brusselator Variable A in Cell 96 [Cell 96] => Brusselator Variable A in Cell 123 [Cell 123]
   rate = (A_96 + (-1) * A_123) * Da
3018. Diffusion of A from Cell 96 to Cell 127: Brusselator Variable A in Cell 96 [Cell 96] => Brusselator Variable A in Cell 127 [Cell 127]
   rate = (A_96 + (-1) * A_127) * Da
3019. Diffusion of A from Cell 97 to Cell 100: Brusselator Variable A in Cell 97 [Cell 97] => Brusselator Variable A in Cell 100 [Cell 100]
   rate = (A_97 + (-1) * A_100) * Da
3020. Diffusion of A from Cell 97 to Cell 104: Brusselator Variable A in Cell 97 [Cell 97] => Brusselator Variable A in Cell 104 [Cell 104]
   rate = (A_97 + (-1) * A_104) * Da
3021. Diffusion of A from Cell 97 to Cell 124: Brusselator Variable A in Cell 97 [Cell 97] => Brusselator Variable A in Cell 124 [Cell 124]
   rate = (A_97 + (-1) * A_124) * Da
3022. Diffusion of A from Cell 98 to Cell 106: Brusselator Variable A in Cell 98 [Cell 98] => Brusselator Variable A in Cell 106 [Cell 106]
   rate = (A_98 + (-1) * A_106) * Da
3023. Diffusion of A from Cell 98 to Cell 117: Brusselator Variable A in Cell 98 [Cell 98] => Brusselator Variable A in Cell 117 [Cell 117]
   rate = (A_98 + (-1) * A_117) * Da
3024. Diffusion of A from Cell 98 to Cell 125: Brusselator Variable A in Cell 98 [Cell 98] => Brusselator Variable A in Cell 125 [Cell 125]
   rate = (A_98 + (-1) * A_125) * Da
3025. Diffusion of A from Cell 99 to Cell 101: Brusselator Variable A in Cell 99 [Cell 99] => Brusselator Variable A in Cell 101 [Cell 101]
   rate = (A_99 + (-1) * A_101) * Da
3026. Diffusion of A from Cell 99 to Cell 118: Brusselator Variable A in Cell 99 [Cell 99] => Brusselator Variable A in Cell 118 [Cell 118]
   rate = (A_99 + (-1) * A_118) * Da
3027. Diffusion of A from Cell 99 to Cell 119: Brusselator Variable A in Cell 99 [Cell 99] => Brusselator Variable A in Cell 119 [Cell 119]
   rate = (A_99 + (-1) * A_119) * Da
3028. Diffusion of A from Cell 100 to Cell 114: Brusselator Variable A in Cell 100 [Cell 100] => Brusselator Variable A in Cell 114 [Cell 114]
   rate = (A_100 + (-1) * A_114) * Da
3029. Diffusion of A from Cell 100 to Cell 123: Brusselator Variable A in Cell 100 [Cell 100] => Brusselator Variable A in Cell 123 [Cell 123]
   rate = (A_100 + (-1) * A_123) * Da
3030. Diffusion of A from Cell 100 to Cell 124: Brusselator Variable A in Cell 100 [Cell 100] => Brusselator Variable A in Cell 124 [Cell 124]
   rate = (A_100 + (-1) * A_124) * Da
3031. Diffusion of A from Cell 100 to Cell 132: Brusselator Variable A in Cell 100 [Cell 100] => Brusselator Variable A in Cell 132 [Cell 132]
   rate = (A_100 + (-1) * A_132) * Da
3032. Diffusion of A from Cell 101 to Cell 109: Brusselator Variable A in Cell 101 [Cell 101] => Brusselator Variable A in Cell 109 [Cell 109]
   rate = (A_101 + (-1) * A_109) * Da
3033. Diffusion of A from Cell 101 to Cell 119: Brusselator Variable A in Cell 101 [Cell 101] => Brusselator Variable A in Cell 119 [Cell 119]
   rate = (A_101 + (-1) * A_119) * Da
3034. Diffusion of A from Cell 101 to Cell 131: Brusselator Variable A in Cell 101 [Cell 101] => Brusselator Variable A in Cell 131 [Cell 131]
   rate = (A_101 + (-1) * A_131) * Da
3035. Diffusion of A from Cell 102 to Cell 109: Brusselator Variable A in Cell 102 [Cell 102] => Brusselator Variable A in Cell 109 [Cell 109]
   rate = (A_102 + (-1) * A_109) * Da
3036. Diffusion of A from Cell 102 to Cell 110: Brusselator Variable A in Cell 102 [Cell 102] => Brusselator Variable A in Cell 110 [Cell 110]
   rate = (A_102 + (-1) * A_110) * Da
3037. Diffusion of A from Cell 102 to Cell 129: Brusselator Variable A in Cell 102 [Cell 102] => Brusselator Variable A in Cell 129 [Cell 129]
   rate = (A_102 + (-1) * A_129) * Da
3038. Diffusion of A from Cell 103 to Cell 107: Brusselator Variable A in Cell 103 [Cell 103] => Brusselator Variable A in Cell 107 [Cell 107]
   rate = (A_103 + (-1) * A_107) * Da
3039. Diffusion of A from Cell 103 to Cell 111: Brusselator Variable A in Cell 103 [Cell 103] => Brusselator Variable A in Cell 111 [Cell 111]
   rate = (A_103 + (-1) * A_111) * Da
3040. Diffusion of A from Cell 103 to Cell 136: Brusselator Variable A in Cell 103 [Cell 103] => Brusselator Variable A in Cell 136 [Cell 136]
   rate = (A_103 + (-1) * A_136) * Da
3041. Diffusion of A from Cell 103 to Cell 137: Brusselator Variable A in Cell 103 [Cell 103] => Brusselator Variable A in Cell 137 [Cell 137]
   rate = (A_103 + (-1) * A_137) * Da
3042. Diffusion of A from Cell 104 to Cell 115: Brusselator Variable A in Cell 104 [Cell 104] => Brusselator Variable A in Cell 115 [Cell 115]
   rate = (A_104 + (-1) * A_115) * Da
3043. Diffusion of A from Cell 104 to Cell 124: Brusselator Variable A in Cell 104 [Cell 104] => Brusselator Variable A in Cell 124 [Cell 124]
   rate = (A_104 + (-1) * A_124) * Da
3044. Diffusion of A from Cell 104 to Cell 128: Brusselator Variable A in Cell 104 [Cell 104] => Brusselator Variable A in Cell 128 [Cell 128]
   rate = (A_104 + (-1) * A_128) * Da
3045. Diffusion of A from Cell 104 to Cell 130: Brusselator Variable A in Cell 104 [Cell 104] => Brusselator Variable A in Cell 130 [Cell 130]
   rate = (A_104 + (-1) * A_130) * Da
3046. Diffusion of A from Cell 105 to Cell 115: Brusselator Variable A in Cell 105 [Cell 105] => Brusselator Variable A in Cell 115 [Cell 115]
   rate = (A_105 + (-1) * A_115) * Da
3047. Diffusion of A from Cell 105 to Cell 116: Brusselator Variable A in Cell 105 [Cell 105] => Brusselator Variable A in Cell 116 [Cell 116]
   rate = (A_105 + (-1) * A_116) * Da
3048. Diffusion of A from Cell 106 to Cell 118: Brusselator Variable A in Cell 106 [Cell 106] => Brusselator Variable A in Cell 118 [Cell 118]
   rate = (A_106 + (-1) * A_118) * Da
3049. Diffusion of A from Cell 106 to Cell 125: Brusselator Variable A in Cell 106 [Cell 106] => Brusselator Variable A in Cell 125 [Cell 125]
   rate = (A_106 + (-1) * A_125) * Da
3050. Diffusion of A from Cell 107 to Cell 122: Brusselator Variable A in Cell 107 [Cell 107] => Brusselator Variable A in Cell 122 [Cell 122]
   rate = (A_107 + (-1) * A_122) * Da
3051. Diffusion of A from Cell 107 to Cell 137: Brusselator Variable A in Cell 107 [Cell 107] => Brusselator Variable A in Cell 137 [Cell 137]
   rate = (A_107 + (-1) * A_137) * Da
3052. Diffusion of A from Cell 108 to Cell 116: Brusselator Variable A in Cell 108 [Cell 108] => Brusselator Variable A in Cell 116 [Cell 116]
   rate = (A_108 + (-1) * A_116) * Da
3053. Diffusion of A from Cell 108 to Cell 117: Brusselator Variable A in Cell 108 [Cell 108] => Brusselator Variable A in Cell 117 [Cell 117]
   rate = (A_108 + (-1) * A_117) * Da
3054. Diffusion of A from Cell 109 to Cell 129: Brusselator Variable A in Cell 109 [Cell 109] => Brusselator Variable A in Cell 129 [Cell 129]
   rate = (A_109 + (-1) * A_129) * Da
3055. Diffusion of A from Cell 109 to Cell 131: Brusselator Variable A in Cell 109 [Cell 109] => Brusselator Variable A in Cell 131 [Cell 131]
   rate = (A_109 + (-1) * A_131) * Da
3056. Diffusion of A from Cell 110 to Cell 112: Brusselator Variable A in Cell 110 [Cell 110] => Brusselator Variable A in Cell 112 [Cell 112]
   rate = (A_110 + (-1) * A_112) * Da
3057. Diffusion of A from Cell 110 to Cell 129: Brusselator Variable A in Cell 110 [Cell 110] => Brusselator Variable A in Cell 129 [Cell 129]
   rate = (A_110 + (-1) * A_129) * Da
3058. Diffusion of A from Cell 111 to Cell 121: Brusselator Variable A in Cell 111 [Cell 111] => Brusselator Variable A in Cell 121 [Cell 121]
   rate = (A_111 + (-1) * A_121) * Da
3059. Diffusion of A from Cell 111 to Cell 136: Brusselator Variable A in Cell 111 [Cell 111] => Brusselator Variable A in Cell 136 [Cell 136]
   rate = (A_111 + (-1) * A_136) * Da
3060. Diffusion of A from Cell 112 to Cell 120: Brusselator Variable A in Cell 112 [Cell 112] => Brusselator Variable A in Cell 120 [Cell 120]
   rate = (A_112 + (-1) * A_120) * Da
3061. Diffusion of A from Cell 112 to Cell 129: Brusselator Variable A in Cell 112 [Cell 112] => Brusselator Variable A in Cell 129 [Cell 129]
   rate = (A_112 + (-1) * A_129) * Da
3062. Diffusion of A from Cell 112 to Cell 144: Brusselator Variable A in Cell 112 [Cell 112] => Brusselator Variable A in Cell 144 [Cell 144]
   rate = (A_112 + (-1) * A_144) * Da
3063. Diffusion of A from Cell 112 to Cell 149: Brusselator Variable A in Cell 112 [Cell 112] => Brusselator Variable A in Cell 149 [Cell 149]
   rate = (A_112 + (-1) * A_149) * Da
3064. Diffusion of A from Cell 113 to Cell 127: Brusselator Variable A in Cell 113 [Cell 113] => Brusselator Variable A in Cell 127 [Cell 127]
   rate = (A_113 + (-1) * A_127) * Da
3065. Diffusion of A from Cell 113 to Cell 134: Brusselator Variable A in Cell 113 [Cell 113] => Brusselator Variable A in Cell 134 [Cell 134]
   rate = (A_113 + (-1) * A_134) * Da
3066. Diffusion of A from Cell 114 to Cell 124: Brusselator Variable A in Cell 114 [Cell 114] => Brusselator Variable A in Cell 124 [Cell 124]
   rate = (A_114 + (-1) * A_124) * Da
3067. Diffusion of A from Cell 114 to Cell 132: Brusselator Variable A in Cell 114 [Cell 114] => Brusselator Variable A in Cell 132 [Cell 132]
   rate = (A_114 + (-1) * A_132) * Da
3068. Diffusion of A from Cell 114 to Cell 145: Brusselator Variable A in Cell 114 [Cell 114] => Brusselator Variable A in Cell 145 [Cell 145]
   rate = (A_114 + (-1) * A_145) * Da
3069. Diffusion of A from Cell 115 to Cell 116: Brusselator Variable A in Cell 115 [Cell 115] => Brusselator Variable A in Cell 116 [Cell 116]
   rate = (A_115 + (-1) * A_116) * Da
3070. Diffusion of A from Cell 115 to Cell 130: Brusselator Variable A in Cell 115 [Cell 115] => Brusselator Variable A in Cell 130 [Cell 130]
   rate = (A_115 + (-1) * A_130) * Da
3071. Diffusion of A from Cell 115 to Cell 142: Brusselator Variable A in Cell 115 [Cell 115] => Brusselator Variable A in Cell 142 [Cell 142]
   rate = (A_115 + (-1) * A_142) * Da
3072. Diffusion of A from Cell 116 to Cell 117: Brusselator Variable A in Cell 116 [Cell 116] => Brusselator Variable A in Cell 117 [Cell 117]
   rate = (A_116 + (-1) * A_117) * Da
3073. Diffusion of A from Cell 116 to Cell 143: Brusselator Variable A in Cell 116 [Cell 116] => Brusselator Variable A in Cell 143 [Cell 143]
   rate = (A_116 + (-1) * A_143) * Da
3074. Diffusion of A from Cell 117 to Cell 125: Brusselator Variable A in Cell 117 [Cell 117] => Brusselator Variable A in Cell 125 [Cell 125]
   rate = (A_117 + (-1) * A_125) * Da
3075. Diffusion of A from Cell 117 to Cell 143: Brusselator Variable A in Cell 117 [Cell 117] => Brusselator Variable A in Cell 143 [Cell 143]
   rate = (A_117 + (-1) * A_143) * Da
3076. Diffusion of A from Cell 117 to Cell 154: Brusselator Variable A in Cell 117 [Cell 117] => Brusselator Variable A in Cell 154 [Cell 154]
   rate = (A_117 + (-1) * A_154) * Da
3077. Diffusion of A from Cell 118 to Cell 119: Brusselator Variable A in Cell 118 [Cell 118] => Brusselator Variable A in Cell 119 [Cell 119]
   rate = (A_118 + (-1) * A_119) * Da
3078. Diffusion of A from Cell 118 to Cell 125: Brusselator Variable A in Cell 118 [Cell 118] => Brusselator Variable A in Cell 125 [Cell 125]
   rate = (A_118 + (-1) * A_125) * Da
3079. Diffusion of A from Cell 118 to Cell 135: Brusselator Variable A in Cell 118 [Cell 118] => Brusselator Variable A in Cell 135 [Cell 135]
   rate = (A_118 + (-1) * A_135) * Da
3080. Diffusion of A from Cell 119 to Cell 131: Brusselator Variable A in Cell 119 [Cell 119] => Brusselator Variable A in Cell 131 [Cell 131]
   rate = (A_119 + (-1) * A_131) * Da
3081. Diffusion of A from Cell 119 to Cell 135: Brusselator Variable A in Cell 119 [Cell 119] => Brusselator Variable A in Cell 135 [Cell 135]
   rate = (A_119 + (-1) * A_135) * Da
3082. Diffusion of A from Cell 120 to Cell 121: Brusselator Variable A in Cell 120 [Cell 120] => Brusselator Variable A in Cell 121 [Cell 121]
   rate = (A_120 + (-1) * A_121) * Da
3083. Diffusion of A from Cell 120 to Cell 126: Brusselator Variable A in Cell 120 [Cell 120] => Brusselator Variable A in Cell 126 [Cell 126]
   rate = (A_120 + (-1) * A_126) * Da
3084. Diffusion of A from Cell 120 to Cell 149: Brusselator Variable A in Cell 120 [Cell 120] => Brusselator Variable A in Cell 149 [Cell 149]
   rate = (A_120 + (-1) * A_149) * Da
3085. Diffusion of A from Cell 121 to Cell 126: Brusselator Variable A in Cell 121 [Cell 121] => Brusselator Variable A in Cell 126 [Cell 126]
   rate = (A_121 + (-1) * A_126) * Da
3086. Diffusion of A from Cell 121 to Cell 136: Brusselator Variable A in Cell 121 [Cell 121] => Brusselator Variable A in Cell 136 [Cell 136]
   rate = (A_121 + (-1) * A_136) * Da
3087. Diffusion of A from Cell 121 to Cell 138: Brusselator Variable A in Cell 121 [Cell 121] => Brusselator Variable A in Cell 138 [Cell 138]
   rate = (A_121 + (-1) * A_138) * Da
3088. Diffusion of A from Cell 121 to Cell 139: Brusselator Variable A in Cell 121 [Cell 121] => Brusselator Variable A in Cell 139 [Cell 139]
   rate = (A_121 + (-1) * A_139) * Da
3089. Diffusion of A from Cell 122 to Cell 137: Brusselator Variable A in Cell 122 [Cell 122] => Brusselator Variable A in Cell 137 [Cell 137]
   rate = (A_122 + (-1) * A_137) * Da
3090. Diffusion of A from Cell 122 to Cell 150: Brusselator Variable A in Cell 122 [Cell 122] => Brusselator Variable A in Cell 150 [Cell 150]
   rate = (A_122 + (-1) * A_150) * Da
3091. Diffusion of A from Cell 123 to Cell 127: Brusselator Variable A in Cell 123 [Cell 123] => Brusselator Variable A in Cell 127 [Cell 127]
   rate = (A_123 + (-1) * A_127) * Da
3092. Diffusion of A from Cell 123 to Cell 132: Brusselator Variable A in Cell 123 [Cell 123] => Brusselator Variable A in Cell 132 [Cell 132]
   rate = (A_123 + (-1) * A_132) * Da
3093. Diffusion of A from Cell 123 to Cell 141: Brusselator Variable A in Cell 123 [Cell 123] => Brusselator Variable A in Cell 141 [Cell 141]
   rate = (A_123 + (-1) * A_141) * Da
3094. Diffusion of A from Cell 124 to Cell 128: Brusselator Variable A in Cell 124 [Cell 124] => Brusselator Variable A in Cell 128 [Cell 128]
   rate = (A_124 + (-1) * A_128) * Da
3095. Diffusion of A from Cell 124 to Cell 140: Brusselator Variable A in Cell 124 [Cell 124] => Brusselator Variable A in Cell 140 [Cell 140]
   rate = (A_124 + (-1) * A_140) * Da
3096. Diffusion of A from Cell 124 to Cell 145: Brusselator Variable A in Cell 124 [Cell 124] => Brusselator Variable A in Cell 145 [Cell 145]
   rate = (A_124 + (-1) * A_145) * Da
3097. Diffusion of A from Cell 125 to Cell 135: Brusselator Variable A in Cell 125 [Cell 125] => Brusselator Variable A in Cell 135 [Cell 135]
   rate = (A_125 + (-1) * A_135) * Da
3098. Diffusion of A from Cell 125 to Cell 154: Brusselator Variable A in Cell 125 [Cell 125] => Brusselator Variable A in Cell 154 [Cell 154]
   rate = (A_125 + (-1) * A_154) * Da
3099. Diffusion of A from Cell 125 to Cell 155: Brusselator Variable A in Cell 125 [Cell 125] => Brusselator Variable A in Cell 155 [Cell 155]
   rate = (A_125 + (-1) * A_155) * Da
3100. Diffusion of A from Cell 125 to Cell 162: Brusselator Variable A in Cell 125 [Cell 125] => Brusselator Variable A in Cell 162 [Cell 162]
   rate = (A_125 + (-1) * A_162) * Da
3101. Diffusion of A from Cell 126 to Cell 138: Brusselator Variable A in Cell 126 [Cell 126] => Brusselator Variable A in Cell 138 [Cell 138]
   rate = (A_126 + (-1) * A_138) * Da
3102. Diffusion of A from Cell 126 to Cell 149: Brusselator Variable A in Cell 126 [Cell 126] => Brusselator Variable A in Cell 149 [Cell 149]
   rate = (A_126 + (-1) * A_149) * Da
3103. Diffusion of A from Cell 127 to Cell 134: Brusselator Variable A in Cell 127 [Cell 127] => Brusselator Variable A in Cell 134 [Cell 134]
   rate = (A_127 + (-1) * A_134) * Da
3104. Diffusion of A from Cell 127 to Cell 141: Brusselator Variable A in Cell 127 [Cell 127] => Brusselator Variable A in Cell 141 [Cell 141]
   rate = (A_127 + (-1) * A_141) * Da
3105. Diffusion of A from Cell 128 to Cell 130: Brusselator Variable A in Cell 128 [Cell 128] => Brusselator Variable A in Cell 130 [Cell 130]
   rate = (A_128 + (-1) * A_130) * Da
3106. Diffusion of A from Cell 128 to Cell 140: Brusselator Variable A in Cell 128 [Cell 128] => Brusselator Variable A in Cell 140 [Cell 140]
   rate = (A_128 + (-1) * A_140) * Da
3107. Diffusion of A from Cell 129 to Cell 131: Brusselator Variable A in Cell 129 [Cell 129] => Brusselator Variable A in Cell 131 [Cell 131]
   rate = (A_129 + (-1) * A_131) * Da
3108. Diffusion of A from Cell 129 to Cell 133: Brusselator Variable A in Cell 129 [Cell 129] => Brusselator Variable A in Cell 133 [Cell 133]
   rate = (A_129 + (-1) * A_133) * Da
3109. Diffusion of A from Cell 129 to Cell 144: Brusselator Variable A in Cell 129 [Cell 129] => Brusselator Variable A in Cell 144 [Cell 144]
   rate = (A_129 + (-1) * A_144) * Da
3110. Diffusion of A from Cell 130 to Cell 140: Brusselator Variable A in Cell 130 [Cell 130] => Brusselator Variable A in Cell 140 [Cell 140]
   rate = (A_130 + (-1) * A_140) * Da
3111. Diffusion of A from Cell 130 to Cell 142: Brusselator Variable A in Cell 130 [Cell 130] => Brusselator Variable A in Cell 142 [Cell 142]
   rate = (A_130 + (-1) * A_142) * Da
3112. Diffusion of A from Cell 130 to Cell 146: Brusselator Variable A in Cell 130 [Cell 130] => Brusselator Variable A in Cell 146 [Cell 146]
   rate = (A_130 + (-1) * A_146) * Da
3113. Diffusion of A from Cell 130 to Cell 156: Brusselator Variable A in Cell 130 [Cell 130] => Brusselator Variable A in Cell 156 [Cell 156]
   rate = (A_130 + (-1) * A_156) * Da
3114. Diffusion of A from Cell 131 to Cell 133: Brusselator Variable A in Cell 131 [Cell 131] => Brusselator Variable A in Cell 133 [Cell 133]
   rate = (A_131 + (-1) * A_133) * Da
3115. Diffusion of A from Cell 131 to Cell 135: Brusselator Variable A in Cell 131 [Cell 131] => Brusselator Variable A in Cell 135 [Cell 135]
   rate = (A_131 + (-1) * A_135) * Da
3116. Diffusion of A from Cell 131 to Cell 147: Brusselator Variable A in Cell 131 [Cell 131] => Brusselator Variable A in Cell 147 [Cell 147]
   rate = (A_131 + (-1) * A_147) * Da
3117. Diffusion of A from Cell 131 to Cell 148: Brusselator Variable A in Cell 131 [Cell 131] => Brusselator Variable A in Cell 148 [Cell 148]
   rate = (A_131 + (-1) * A_148) * Da
3118. Diffusion of A from Cell 131 to Cell 158: Brusselator Variable A in Cell 131 [Cell 131] => Brusselator Variable A in Cell 158 [Cell 158]
   rate = (A_131 + (-1) * A_158) * Da
3119. Diffusion of A from Cell 132 to Cell 141: Brusselator Variable A in Cell 132 [Cell 132] => Brusselator Variable A in Cell 141 [Cell 141]
   rate = (A_132 + (-1) * A_141) * Da
3120. Diffusion of A from Cell 132 to Cell 145: Brusselator Variable A in Cell 132 [Cell 132] => Brusselator Variable A in Cell 145 [Cell 145]
   rate = (A_132 + (-1) * A_145) * Da
3121. Diffusion of A from Cell 132 to Cell 164: Brusselator Variable A in Cell 132 [Cell 132] => Brusselator Variable A in Cell 164 [Cell 164]
   rate = (A_132 + (-1) * A_164) * Da
3122. Diffusion of A from Cell 133 to Cell 144: Brusselator Variable A in Cell 133 [Cell 133] => Brusselator Variable A in Cell 144 [Cell 144]
   rate = (A_133 + (-1) * A_144) * Da
3123. Diffusion of A from Cell 133 to Cell 148: Brusselator Variable A in Cell 133 [Cell 133] => Brusselator Variable A in Cell 148 [Cell 148]
   rate = (A_133 + (-1) * A_148) * Da
3124. Diffusion of A from Cell 134 to Cell 141: Brusselator Variable A in Cell 134 [Cell 134] => Brusselator Variable A in Cell 141 [Cell 141]
   rate = (A_134 + (-1) * A_141) * Da
3125. Diffusion of A from Cell 134 to Cell 152: Brusselator Variable A in Cell 134 [Cell 134] => Brusselator Variable A in Cell 152 [Cell 152]
   rate = (A_134 + (-1) * A_152) * Da
3126. Diffusion of A from Cell 134 to Cell 153: Brusselator Variable A in Cell 134 [Cell 134] => Brusselator Variable A in Cell 153 [Cell 153]
   rate = (A_134 + (-1) * A_153) * Da
3127. Diffusion of A from Cell 135 to Cell 147: Brusselator Variable A in Cell 135 [Cell 135] => Brusselator Variable A in Cell 147 [Cell 147]
   rate = (A_135 + (-1) * A_147) * Da
3128. Diffusion of A from Cell 135 to Cell 155: Brusselator Variable A in Cell 135 [Cell 135] => Brusselator Variable A in Cell 155 [Cell 155]
   rate = (A_135 + (-1) * A_155) * Da
3129. Diffusion of A from Cell 136 to Cell 137: Brusselator Variable A in Cell 136 [Cell 136] => Brusselator Variable A in Cell 137 [Cell 137]
   rate = (A_136 + (-1) * A_137) * Da
3130. Diffusion of A from Cell 136 to Cell 139: Brusselator Variable A in Cell 136 [Cell 136] => Brusselator Variable A in Cell 139 [Cell 139]
   rate = (A_136 + (-1) * A_139) * Da
3131. Diffusion of A from Cell 136 to Cell 157: Brusselator Variable A in Cell 136 [Cell 136] => Brusselator Variable A in Cell 157 [Cell 157]
   rate = (A_136 + (-1) * A_157) * Da
3132. Diffusion of A from Cell 136 to Cell 159: Brusselator Variable A in Cell 136 [Cell 136] => Brusselator Variable A in Cell 159 [Cell 159]
   rate = (A_136 + (-1) * A_159) * Da
3133. Diffusion of A from Cell 137 to Cell 150: Brusselator Variable A in Cell 137 [Cell 137] => Brusselator Variable A in Cell 150 [Cell 150]
   rate = (A_137 + (-1) * A_150) * Da
3134. Diffusion of A from Cell 137 to Cell 159: Brusselator Variable A in Cell 137 [Cell 137] => Brusselator Variable A in Cell 159 [Cell 159]
   rate = (A_137 + (-1) * A_159) * Da
3135. Diffusion of A from Cell 137 to Cell 171: Brusselator Variable A in Cell 137 [Cell 137] => Brusselator Variable A in Cell 171 [Cell 171]
   rate = (A_137 + (-1) * A_171) * Da
3136. Diffusion of A from Cell 138 to Cell 139: Brusselator Variable A in Cell 138 [Cell 138] => Brusselator Variable A in Cell 139 [Cell 139]
   rate = (A_138 + (-1) * A_139) * Da
3137. Diffusion of A from Cell 138 to Cell 149: Brusselator Variable A in Cell 138 [Cell 138] => Brusselator Variable A in Cell 149 [Cell 149]
   rate = (A_138 + (-1) * A_149) * Da